Candidate Homo sapiens genes, from OCR of the figure and alias matching: GPX4, CAT, GPX1, TLR4, MYD88

Caption: The sketch represents the impact of nano-encapsulated tea polyphenols impact poultry health. Nanoencapsulation boosts the bioavailability, stability, absorption, and solubility of tea polyphenols, making them more effective when administered through feed. In the liver, these polyphenols activate the NrF2/ARE pathway, upregulating key antioxidant enzymes like SOD, GSH-px, GSH, CAT, GPX1, and GPX4, while lowering MDA levels. In the intestines, tea polyphenols affect the TLR4/MyD88/NF-κB pathway, enhancing the production of IL-18 and TNF-α, which play a role in immune response regulation. Advantages of these bioactive compounds are further amplified by their incorporation into nutraceuticals and bioactive feed packages, thus potentially boosting overall health and resistance to oxidative stress
Paper: Green tea polyphenol epigallocatechin-3-gallate mediates an antioxidant response via Nrf2 pathway in heat-stressed poultry: A review. Ibrar Muhammad Khan, et al. Poult Sci. 2025 May;104(5). PMC11995091, F2
Pathway figure: Sketch represents the impact of nano-encapsulated tea polyphenols impact poultry health
